Reaction: H+ + NADPH + Cinnamaldehyde <-> NADP+ + Cinnamyl alcohol (SABIO-RK)
KEGG Reaction: R03054
MetaNetX Reaction: MNXR107916
Rhea Reaction: 10394
MetaCyc Reaction: CINNAMYL-ALCOHOL-DEHYDROGENASE-RXN

Arabidopsis thaliana: With NAD(+) or NADP(+) as acceptor (EC 1.1.1), AKR4C9 (Q0PGJ6). Source: Characterization of two novel aldo-keto reductases from Arabidopsis: expression patterns, broad substrate specificity, and an open active-site structure suggest a role in toxicant metabolism following stress (PMID 19616008).
  H+ + Cinnamaldehyde + NADPH => NADP+ + Cinnamyl alcohol; rate law Michaelis-Menten; recombinant; pH 7, 25 °C; concentration(NADPH) 0.00015 M, kcat/Km(Cinnamaldehyde) 5083 M^-1 s^-1, Km(Cinnamaldehyde) 0.00027 ± 3.7e-05 M, kcat 1.367 ± 0.1167 s^-1
Mycobacterium bovis: alcohol dehydrogenase (NADP+) (EC 1.1.1.2), adhC (P0A4X1). Source: Overexpression, purification and characterization of Mycobacterium bovis BCG alcohol dehydrogenase (PMID 10336611).
  NADPH + H+ + Cinnamaldehyde => Cinnamyl alcohol + NADP+; rate law Michaelis-Menten; recombinant; pH 7.3, 22 °C; kcat/Km(Cinnamaldehyde) 4.2e+04 M^-1 s^-1, Km(Cinnamaldehyde) 0.0001 ± 2.8e-05 M, concentration(NADPH) 0.00025 M, kcat 4.1 ± 0.4 s^-1
  NADP+ + Cinnamyl alcohol => H+ + Cinnamaldehyde + NADPH; rate law Michaelis-Menten; recombinant; pH 8.8, 22 °C; kcat/Km(Cinnamyl alcohol) 200 M^-1 s^-1, concentration(NADP+) 0.00025 M, kcat 1.25 ± 0.04 s^-1, Km(Cinnamyl alcohol) 0.007 ± 0.0004 M
Mycobacterium smegmatis: alcohol dehydrogenase (NADP+) (EC 1.1.1.2), adhc1 (P0CH36). Source: Molecular and biochemical characterisation of Mycobacterium smegmatis alcohol dehydrogenase C (PMID 11257547).
  Cinnamaldehyde + NADPH + H+ => NADP+ + Cinnamyl alcohol; pH 7.3; kcat 18.6 s^-1, Km(Cinnamaldehyde) 4e-05 M, kcat/Km(Cinnamaldehyde) 4.65e+05 M^-1 s^-1, concentration(NADPH) 0.00025 M
  Cinnamyl alcohol + NADP+ => H+ + NADPH + Cinnamaldehyde; pH 7.3; Km(Cinnamyl alcohol) 0.0005 M, kcat 1.6 s^-1, kcat/Km(Cinnamyl alcohol) 3200 M^-1 s^-1
Ocimum basilicum: geraniol dehydrogenase (EC 1.1.1.183), GEDH1 (Q2KNL6). Source: Analysis of the enzymatic formation of citral in the glands of sweet basil (PMID 16150417).
  NADP+ + Cinnamyl alcohol => H+ + Cinnamaldehyde + NADPH; tissue gland; recombinant; pH 9.5, 25 °C; Vmax 2.3e-05 ± 1e-06 katal g^-1, concentration(Cinnamyl alcohol) 0 to 0.001 M, kcat 1.8 ± 0.1 s^-1, kcat/Km(Cinnamyl alcohol) 2700 M^-1 s^-1, concentration(NADP+) 0.001 M, Km(Cinnamyl alcohol) 0.000655 ± 4.5e-05 M
Ocimum basilicum: cinnamyl-alcohol dehydrogenase (EC 1.1.1.195), CAD1 (Q2KNL5). Source: Analysis of the enzymatic formation of citral in the glands of sweet basil (PMID 16150417).
  Cinnamyl alcohol + NADP+ => NADPH + H+ + Cinnamaldehyde; tissue gland; recombinant; pH 9.5, 25 °C; Vmax 1.3e-05 ± 1e-06 katal g^-1, Km(Cinnamyl alcohol) 4.6e-05 ± 7e-06 M, kcat 0.5 ± 0.04 s^-1, concentration(Cinnamyl alcohol) 0 to 0.001 M, kcat/Km(Cinnamyl alcohol) 1.1e+04 M^-1 s^-1, concentration(NADP+) 0.001 M
Saccharomyces cerevisiae: alcohol dehydrogenase (NADP+) (EC 1.1.1.2), ADH6 (Q04894). Source: Apo and holo structures of an NADPH-dependent cinnamyl alcohol dehydrogenase from Saccharomyces cerevisiae (PMID 15289102).
  H+ + Cinnamaldehyde + NADPH => Cinnamyl alcohol + NADP+; concentration(NADPH) 0 to 5e-05 M, concentration(Enzyme) 6.25e-06 M, Kd(NADPH) 7.7e-06 M